Regulog: Daci_0595 - Comamonadaceae
Species: Comamonadaceae
Database: RegPrecise 3
Biological process: Metabolite transport
Regulator family: GntR/MocR
Regulator type: Transcription factor
Genomes: Acidovorax sp. JS42 (5 genes); Polaromonas sp. JS666 (12 genes); Rhodoferax ferrireducens DSM 15236 (6 genes); Polaromonas naphthalenivorans CJ2 (3 genes); Acidovorax avenae subsp. citrulli AAC00-1 (7 genes); Delftia acidovorans SPH-1 (3 genes); Comamonas testosteroni KF-1 (3 genes); Methylibium petroleiphilum PM1 (4 genes); Variovorax paradoxus S110 (10 genes)
Most common sites: GCACTGTGCCA-(10)-CGATACAGTGC-(16)-TGACTGTATTG-(0)-GTACTGTAATG, TAAGTGTGCCG-(10)-CAATACAGTTT-(15)-CAACTGTATTG-(0)-GTAGTGTGCTG, AACCTGTGTTG-(10)-CAATACAGCTC-(15)-CAAGTGTACTG-(0)-CCAGTGTATTG, GCCGTGTGCTG-(10)-CAATACAGTTT-(15)-AAACTGTATTG-(0)-GTGGTGTGCTG, GAACTGTGTTG-(10)-CGGCACAGTTC-(15)-TGTCTGTATTG-(0)-GCACTGTAGCG, CAAGTGTCAGG-(10)-CAGGCCAGTTG-(15)-AAAGTGTACTG-(0)-CTACTGTACCG

Regulated gene orthologs, most conserved first:
- COG1167 (Aspartate aminotransferase (AspB-4) (EC 2.6.1.1)): 9 of 9 genomes (Ajs_3845, Bpro_4240, Rfer_3729, Pnap_0401, Aave_4437, Daci_0593, CtesDRAFT_4335, Mpe_A0186, Vapar_0745)
- phzF (Phenazine biosynthesis protein PhzF): 8 of 9 genomes (Ajs_3846, Bpro_4242, Rfer_3731, Pnap_0400, Aave_4439, CtesDRAFT_4334, Mpe_A0187, Vapar_0741)
- PF01810 (Transporter, LysE family): 7 of 9 genomes (Ajs_3843, Bpro_4234, Rfer_3726, Aave_4435, Daci_3667, CtesDRAFT_1190, Vapar_0747)
- PF00892 (Permease of the drug/metabolite transporter (DMT) superfamily): 7 of 9 genomes (Ajs_3844, Bpro_4235, Rfer_3728, Pnap_0402, Aave_4436, Mpe_A0184, Vapar_0746)
- Aave_4441 (Pyridoxal-5'-phosphate-dependent enzyme, threonine dehydratase (EC 4.3.1.19)): 4 of 9 genomes (Ajs_3847, Bpro_4245, Aave_4441, Vapar_0738)
- Bpro_4241 (Glutathione S-transferase domain protein): 4 of 9 genomes (Bpro_4241, Rfer_3730, Aave_4438, Vapar_0742)
- Aave_4440 (Riboflavin-specific deaminase): 3 of 9 genomes (Bpro_4243, Aave_4440, Vapar_0740)
- Aave_4745 (ThiJ/PfpI family protein): 2 of 9 genomes (Bpro_4238, Vapar_0744)
- racX (Uncharacterized protein YgeA of aspartate/glutamate/hydantoin racemase family): 2 of 9 genomes (Rfer_3727, Mpe_A0185)
- CtesDRAFT_4179 (antibiotic biosynthesis monooxygenase): 1 of 9 genomes (Bpro_4236)
